Relations of Homo sapiens SAT1 in HumanCyc, through Pathway Commons
The pairs below are inferred automatically from reactions and complexes. Any citations are for those, not for the pair itself.

SAT1 catalyses a step that follows the step catalysed by ABHD14B [PMID 7873553, 31478652]; ACAA1 [PMID 6766863, 7873553, 11330072]; ACAA2 [PMID 7873553, 18371312]; ACAT1 [PMID 5725512, 7873553, 17371050]; ACAT2 [PMID 7873553, 12803540, 15733928]; ACLY [PMID 1371749, 1985966, 2295639, 7873553, 8360194, 12803540 and 8 more]; ACSS1 [PMID 7873553]; ACSS2 [PMID 1985966, 7873553, 8360194, 10843999, 12623130, 12803540 and 1 more]; ACSS3 [PMID 7873553]; AGMAT [PMID 11804860]; ALDH6A1 [PMID 1527093, 7873553]; HADHB [PMID 7873553]; HMGCL [PMID 7873553, 8027038]; HMGCLL1 [PMID 1985966, 7873553, 8360194, 15784477, 22847177, 22865860]; MLYCD [PMID 7873553, 10455107, 12803540]; ODC1 [PMID 2317811, 2318872, 10623504, 12803540]; SCP2 [PMID 7873553, 10706581]; SMS [PMID 1985966, 2730590, 7546290, 7873553, 15784477]; SRM [PMID 1985966, 2069720, 2730590, 7873553, 8360194].
SAT1 catalyses a step that precedes the step catalysed by AACS [PMID 1985966, 7061490, 7873553, 8360194, 10843999, 12623130 and 4 more]; ABHD14B [PMID 7873553, 31478652]; ACAA1 [PMID 6766863, 7873553, 11330072]; ACAA2 [PMID 7873553, 18371312]; ACAT1 [PMID 5725512, 7873553, 17371050]; ACAT2 [PMID 7873553, 12803540, 15733928]; ACLY [PMID 1371749, 1985966, 2295639, 7873553, 8360194, 12803540 and 8 more]; ACSBG1 [PMID 1985966, 7873553, 8360194, 10954726, 12975357, 15784477 and 1 more]; ACSBG2 [PMID 1985966, 7873553, 8360194, 10954726, 12803540, 12975357 and 4 more]; ACSF3 [PMID 7873553, 21846720]; ACSL1 [PMID 1531127, 1985966, 7873553, 8360194, 10548543, 12803540 and 4 more]; ACSL3 [PMID 1531127, 1985966, 7873553, 8360194, 10548543, 11889465 and 8 more]; ACSL6 [PMID 1985966, 7873553, 8360194, 10548543, 15655248, 15784477 and 2 more]; ACSM1 [PMID 7873553, 10434065, 11470804]; ACSM3 [PMID 7873553]; ACSM4 [PMID 7873553]; ACSM5 [PMID 7873553]; ACSM6 [PMID 7873553]; ACSS1 [PMID 7873553]; ACSS2 [PMID 1985966, 7873553, 8360194, 10843999, 12623130, 12803540 and 1 more]; ACSS3 [PMID 7873553]; ALDH6A1 [PMID 1527093, 7873553, 10947204]; BCKDHA [PMID 2365818, 3718468, 7873553, 9621512]; BCKDHB [PMID 2365818, 3718468, 7873553, 9621512]; CPT1A [PMID 44, 3955080, 7551818, 7873553, 7977144, 8214594 and 31 more].
SAT1 catalyses a step that precedes the step catalysed by CPT1B [PMID 44, 3955080, 7551818, 7873553, 7977144, 8214594 and 31 more]; CPT1C [PMID 44, 3955080, 7551818, 7873553, 7977144, 8214594 and 30 more]; CPT2 [PMID 44, 1528846, 3955080, 7551818, 7873553, 7977144 and 31 more]; DBT [PMID 2365818, 3718468, 7873553, 9621512]; DHTKD1 [PMID 7873553, 23141293]; DLD [PMID 2365818, 3718468, 7873553, 9621512]; HADHB [PMID 7639525, 7873553]; SCP2 [PMID 7873553, 10706581]; SLC27A2 [PMID 1985966, 7873553, 8360194, 10198260, 10479480, 10749848 and 10 more]; SLC27A4 [PMID 9, 2009, 7873553, 10518211, 12803540, 12856180 and 6 more]; SLC27A5 [PMID 1985966, 7873553, 8360194, 10479480, 10749848, 11980911 and 6 more].
SAT1 controls consumption of alkane-alpha,omega-diamine.
SAT1 controls production of N-monoacetylalkane-alpha,omega-diamine.